SLC19A2 (Homo sapiens): relations recorded in Recon X
Pathway Commons derived these pairs by rule from the database's reactions. Any PMIDs belong to those reactions, and may not test the pair.

SLC19A2 controls transport of the chemical thiamine(1+) [PMID 10391221, 10391222, 10391223, 14615284, 16371350, 16705148 and 1 more].